Compound: Bilobalide
KEGG compound C07605

[Properties]
  Formula: C15H18O8
  Exact mass: 326.1002
  Mol weight: 326.2986

[Classification]
  Phytochemical compounds > Terpenoids > Diterpenoids (C20) > Ginkgolides

[Cross-references]
  CAS: 33570-04-6
  PubChem: 9807
  ChEBI: 3103
  KNApSAcK: C00011512
  NIKKAJI: J17.976K
